NODAL
Organism: Homo sapiens
Source: CellChatDB, pathway

Members (10):
FST, GDF1, GDF3, INHBA, INHBB, INHBC, INHBE, LEFTY1, LEFTY2, NODAL